Curated chemical-gene interactions, Comparative Toxicogenomics Database
Organism: Mus musculus

Interactions in context:
- the compound inhibits the reaction [AGT protein results in decreased expression of HMOX1 protein] (PMID 28578904)
- the compound inhibits the reaction [AGT protein results in decreased expression of NPHS1 protein] (PMID 28578904)
- the compound inhibits the reaction [AGT protein results in decreased expression of PODXL protein] (PMID 28578904)
- the compound inhibits the reaction [AGT protein results in decreased expression of SYNPO protein] (PMID 28578904)
- the compound inhibits the reaction [AGT protein results in decreased expression of WT1 protein] (PMID 28578904)
- the compound inhibits the reaction [AGT protein results in increased expression of CCL2 protein] (PMID 28578904)
- the compound inhibits the reaction [AGT protein results in increased expression of MMP7 protein] (PMID 28578904)
- the compound inhibits the reaction [AGT protein results in increased expression of PTGS2 protein] (PMID 28578904)

Compound: ergosta-4,6,8(14),22-tetraen-3-one (MeSH C015860)
